Organism: Plasmodium falciparum 3D7
Source: Malaria Parasite Metabolic Pathways (MPMP)

Roles in the map and the genes that fill them:
- APC: PF3D7_0501700 (anaphase-promoting complex subunit 3, putative); PF3D7_0624500 (anaphase-promoting complex subunit 11, putative); PF3D7_1217600 (anaphase-promoting complex subunit 10, putative)
- Aurora B (EC 2.7.11.1): PF3D7_0309200 (serine/threonine protein kinase ark2, putative)
- EB1: PF3D7_0307300 (microtubule-associated protein RP/EB family, putative)
- Kif18A: PF3D7_0111000 (kinesin-8b)
- mDia3: PF3D7_0530900 (formin 1)
- Ndc80 complex: PF3D7_0316500 (kinetochore protein NUF2, putative); PF3D7_0616200 (kinetochore protein NDC80, putative); PF3D7_1345900 (kinetochore protein SPC25, putative)
- Ska1 complex (EC 2.7.11.1): PF3D7_1443000 (serine/threonine protein kinase)

This is the pathway Kinetochore–microtubule attachment and kinetochore oscillations

Category: Cell-Cell Interactions > Motility
